Compound: N-Acetylphenylalanine beta-naphthyl ester
KEGG compound C11341
Also called: N-Acetyl-DL-phenylalanine beta-naphthyl ester

## Properties
- Formula: C21H19NO3
- Exact mass: 333.1365
- Mol weight: 333.3805

## Cross-references
- CAS: 20874-31-1
- PubChem: 13516
- ChEBI: 7219
- NIKKAJI: J2.774.135E
